Pathway: AMP biosynthesis via salvage pathway
Organism: Prochlorococcus marinus (strain MIT 9303)

Class: Purine metabolism

Sub-pathway: AMP from ADP
Step 1 of 1: Adenylate kinase, gene adk (P9303_23221), UniProt A2CC47, EC 2.7.4.3
  AMP + ATP = 2 ADP [RHEA:12973]
  Location: Cytoplasm
  Function: Catalyzes the reversible transfer of the terminal phosphate group between ATP and AMP. Plays an important role in cellular energy homeostasis and in adenine nucleotide metabolism.
  Evidence for the pathway: by sequence model

Sub-pathway: AMP from adenine
Step 1 of 1: Adenine phosphoribosyltransferase, gene apt (P9303_13991), UniProt A2C9I6, EC 2.4.2.7
  AMP + diphosphate = 5-phospho-alpha-D-ribose 1-diphosphate + adenine [RHEA:16609]
  Location: Cytoplasm
  Evidence for the pathway: by sequence model
